Possible Homo sapiens genes, matched automatically to the figure's text: FOXO1, TLR4, SOCS3, HMGB1, GSK3B, NLRP3

Caption: Schematic representation of anti-inflammatory pathways induced by baicalin. (1) The anti-inflammatory effect of baicalin depends on reducing the expression of inflammatory factors that might be involved in the regulation of several signaling pathways, including MAPK, FoxO1, TLR4/NF-κB, signal transducer and activator of transcription (STAT)/NF-κB, and suppressor of cytokine signaling 3 (SOCS3). (2) Baicalein inhibits NF-κB activation by activating phosphoinositide 3-kinase (PI3K)/protein kinase B (Akt) and sirtuin 1 (SIRTI) pathways and inhibiting the high-mobility group box 1 (HMGB1)/TLR4 signaling pathway. (3) Baicalin alleviates inflammatory responses by inhibiting NLRP3 inflammatory vesicle activation through negative regulation of the NF-κB pathway and glycogen synthase kinase-3 beta (GSK3 β) factor pathway
Paper: The Pharmacological Efficacy of Baicalin in Inflammatory Diseases. Yongqiang Wen, et al. Int J Mol Sci. 2023 Jun;24(11). PMC10253382, F3
Pathway figure: Anti-inflammatory pathways induced by baicalin
